choline-O-sulfate degradation (MetaCyc pathway; reactions matched in BKMS-react)

- choline-sulfatase (EC 3.1.6.6): choline sulfate + H2O = choline + sulfate
   note: natural substrates
   ids: KEGG R01028; MetaCyc CHOLINE-SULFATASE-RXN; BRENDA BR15974
Gene names in square brackets are Swiss-Prot proteins with that EC number.